4alpha-formyl-5alpha-cholesta-8,24-dien-3beta-ol (cpd24506) in ModelSEED biochemistry

formula C28H44O2, charge 0, mass 412.0; SMILES CC(C)=CCC[C@@H](C)[C@H]1CC[C@H]2C3=C(CC[C@]12C)[C@@]1(C)CC[C@H](O)[C@@H](C=O)[C@@H]1CC3; InChIKey ZLQSSFNCEUGGJF-NUESBDPTSA-N

Synonyms: (1R,3aR,5aS,6S,7S,9aS,11aR)-7-hydroxy-9a,11a-dimethyl-1-[(2R)-6-methylhept-5-en-2-yl]-2,3,3a,4,5,5a,6,7,8,9,9a,10,11,11a-tetradecahydro-1H-cyclopenta[a]phenanthrene-6-carbaldehyde; 3beta-hydroxy-5alpha-cholesta-8,24-diene-4alpha-carbaldehyde; 4alpha-formylzymosterol

MetaCyc CPD-4580; ChEBI 146131

Formed in:
- O2 + H+ + 4alpha-hydroxymethyl-5alpha-cholesta-8,24-dien-3beta-ol + NADH-P-OR-NOP <=> 2 H2O + 4alpha-formyl-5alpha-cholesta-8,24-dien-3beta-ol + NAD-P-OR-NOP (rxn26941, EC 1.14.13.72)
- NADPH + O2 + H+ + 4alpha-hydroxymethyl-5alpha-cholesta-8,24-dien-3beta-ol => 2 H2O + NADP + 4alpha-formyl-5alpha-cholesta-8,24-dien-3beta-ol (rxn26942, EC 1.14.13.72)
- NADH + O2 + 4alpha-hydroxymethyl-5alpha-cholesta-8,24-dien-3beta-ol <=> NAD + 4alpha-formyl-5alpha-cholesta-8,24-dien-3beta-ol (rxn31042)
- NADPH + O2 + 4alpha-hydroxymethyl-5alpha-cholesta-8,24-dien-3beta-ol <=> NADP + 4alpha-formyl-5alpha-cholesta-8,24-dien-3beta-ol (rxn31043)
- NADH + O2 + H+ + 4alpha-hydroxymethyl-5alpha-cholesta-8,24-dien-3beta-ol => 2 H2O + NAD + 4alpha-formyl-5alpha-cholesta-8,24-dien-3beta-ol (rxn37527, EC 1.14.13.72)
- O2 + 2 H+ + 4alpha-hydroxymethyl-5alpha-cholesta-8,24-dien-3beta-ol + 2 FERROCYTOCHROME-B5 <=> 2 H2O + 4alpha-formyl-5alpha-cholesta-8,24-dien-3beta-ol + 2 FERRICYTOCHROME-B5 (rxn44733)
- O2 + 2 H+ + 4alpha-hydroxymethyl-5alpha-cholesta-8,24-dien-3beta-ol + 2 Fe(II)-[cytochrome b5] <=> 2 H2O + 4alpha-formyl-5alpha-cholesta-8,24-dien-3beta-ol + 2 Fe(III)-[cytochrome b5] (rxn52292)
Consumed in:
- O2 + 4alpha-formyl-5alpha-cholesta-8,24-dien-3beta-ol + NADH-P-OR-NOP <=> H2O + 4alpha-carboxy-5alpha-cholesta-8,24-dien-3beta-ol + NAD-P-OR-NOP (rxn26950, EC 1.14.13.72)
- NADPH + O2 + 4alpha-formyl-5alpha-cholesta-8,24-dien-3beta-ol => H2O + NADP + 4alpha-carboxy-5alpha-cholesta-8,24-dien-3beta-ol (rxn26951, EC 1.14.13.72)
- NADH + O2 + 4alpha-formyl-5alpha-cholesta-8,24-dien-3beta-ol => H2O + NAD + 4alpha-carboxy-5alpha-cholesta-8,24-dien-3beta-ol (rxn31044, EC 1.14.13.72)
- O2 + H+ + 4alpha-formyl-5alpha-cholesta-8,24-dien-3beta-ol + 2 FERROCYTOCHROME-B5 <=> H2O + 4alpha-carboxy-5alpha-cholesta-8,24-dien-3beta-ol + 2 FERRICYTOCHROME-B5 (rxn44338)
- O2 + H+ + 4alpha-formyl-5alpha-cholesta-8,24-dien-3beta-ol + 2 Fe(II)-[cytochrome b5] <=> H2O + 4alpha-carboxy-5alpha-cholesta-8,24-dien-3beta-ol + 2 Fe(III)-[cytochrome b5] (rxn52293)